Cytochrome b (UniProt Q5EDF2, BMDBP01425)

Organism: Bos taurus
Type: enzyme
General function: Energy production and conversion
Specific function: Component of the ubiquinol-cytochrome c reductase complex (complex III or cytochrome b-c1 complex) that is part of the mitochondrial respiratory chain. The b-c1 complex mediates electron transfer from ubiquinol to cytochrome c. Contributes to the generation of a proton gradient across the mitochondrial membrane that is then used for ATP synthesis.

Associated metabolites
Heme